erk1/erk2 mapk signaling pathway
Signed pathway graph from BioCarta. Organism: Homo sapiens.
Genes (20): ELK1, GRB2, HRAS, MAP2K1, MAP2K2, MAPK1, MAPK3, MKNK1, MKNK2, MYC, NGF, NGFR, PPP2R5D, PTPRR, RAF1, RPS6KA1, RPS6KA5, SRC, STAT3, TERT

guanosine 5`-triphosphate activates or gives rise to (+) nucleoside diphosphate; HRAS
NGF/NGF R is a complex of NGFR, NGFB
NGF/NGF R activates or gives rise to (+) SHC/GRB2/SOS-1
PD98059 inhibits (-) MAPK3
PPP2R5D activates or gives rise to (+) MAPK3
PTPRR activates or gives rise to (+) MAPK3
SRC activates or gives rise to (+) SHC/GRB2/SOS-1
SHC/GRB2/SOS-1 activates or gives rise to (+) HRAS
HRAS activates or gives rise to (+) RAF1; nucleoside diphosphate
RAF1 activates or gives rise to (+) MAP2K1
U0126 inhibits (-) MAPK3
MAPK1 activates or gives rise to (+) ELK1; STAT3; MKNK1; RPS6KA1; MSK1; MYC; EST1; MAPK1; MAPK3
MAP2K1 activates or gives rise to (+) MAPK3; MAP2K2
MAP2K2 activates or gives rise to (+) MAPK3; MAP2K2; MAP2K1
MAPK3 activates or gives rise to (+) ELK1; MAPK3; STAT3; MKNK1; RPS6KA1; MSK1; MYC; EST1; MAPK1
EST1 activates or gives rise to (+) TERT
TERT activates or gives rise to (+) TERT; EST1
MKNK1 activates or gives rise to (+) MKNK2
MKNK2 activates or gives rise to (+) MKNK2; MKNK1